Cardiomyopathy, Hypertrophic, Familial
Organism: Homo sapiens
Source: DisGeNet, disease

Members (23):
1. ACTA1, ACTC1, ALPK3, ANKRD1, CACNB2, CASQ2, CAV3, DSP, KCNQ1, KLF10, MYBPC3, MYH6, MYH7, MYL2, MYLK2, NEXN, RYR2, TCAP, TNNC2, TNNI3, TNNT2, TPM1, TTN